BioModels BIOMD0000000187: Ibrahim2008 - Mitotic Spindle Assembly Checkpoint - Convey variant

Organism: Homo sapiens
Publication: PMID 18253502
Annotated as: Reactome REACT_2137.2, GO:0007094, KEGG hsa04110

Ibrahim2008 - Mitotic Spindle Assembly Checkpoint - Convey variant
The Mitotic Spindle Assembly Checkpoint ((M)SAC) is an evolutionary conserved mechanism. This model incorporates the perspectives of three central control pathways, namely Mad1/Mad2 induced Cdc20 sequestering based on the Template Model, MCC formation, and APC inhibition. MCC:APC dissociation is described by two alternatives models, namely the "Dissociation" and the "Convey" model variants. Both these model are available in BioModels Database. This model corresponds to the "Convey" variant.
This model is described in the article:
In-silico modeling of the mitotic spindle assembly checkpoint.
Ibrahim B, Diekmann S, Schmitt E, Dittrich P
PLoS One. 2008 Feb 6;3(2):e1555.
Abstract:
BACKGROUND: The Mitotic Spindle Assembly Checkpoint ((M)SAC) is an evolutionary conserved mechanism that ensures the correct segregation of chromosomes by restraining cell cycle progression from entering anaphase until all chromosomes have made proper bipolar attachments to the mitotic spindle. Its malfunction can lead to cancer.
PRINCIPLE FINDINGS: We have constructed and validated for the human (M)SAC mechanism an in silico dynamical model, integrating 11 proteins and complexes. The model incorporates the perspectives of three central control pathways, namely Mad1/Mad2 induced Cdc20 sequestering based on the Template Model, MCC formation, and APC inhibition. Originating from the biochemical reactions for the underlying molecular processes, non-linear ordinary differential equations for the concentrations of 11 proteins and complexes of the (M)SAC are derived. Most of the kinetic constants are taken from literature, the remaining four unknown parameters are derived by an evolutionary optimization procedure for an objective function describing the dynamics of the APC:Cdc20 complex. MCC:APC dissociation is described by two alternatives, namely the "Dissociation" and the "Convey" model variants. The attachment of the kinetochore to microtubuli is simulated by a switching parameter silencing those reactions which are stopped by the attachment. For both, the Dissociation and the Convey variants, we compare two different scenarios concerning the microtubule attachment dependent control of the dissociation reaction. Our model is validated by simulation of ten perturbation experiments.
CONCLUSION: Only in the controlled case, our models show (M)SAC behaviour at meta- to anaphase transition in agreement with experimental observations. Our simulations revealed that for (M)SAC activation, Cdc20 is not fully sequestered; instead APC is inhibited by MCC binding.
This model describes the controlled dissociation variant of the mitotic spindle assembly checkpoint. If the tool you use has problems with events, you can uncomment the assignment rules for u and u_prime and comment out the list of events.
In accordance with the authors due to typos in the original publication some initial conditions and parameters were slightly changed in the model:
article model
[O-Mad2]
1.5e-7 M 1.3e-7 M
[BubR1:Bub3]
1.30e-7 M 1.27e-7 M
k -4
0.01 M -1 s -1
0.02 M -1 s -1
k -5
0.1 M -1 s -1
0.2 M -1 s -1

Compartments: Cytoplasm (size 1) GO:0005737

Species
- Mad1:C-Mad2: symbol Mad1_CMad2; initial 5e-08; UniProt Q13257 MAD2L1; UniProt Q9Y6D9 MAD1L1; GO:0043234
- O-Mad2: symbol OMad2; initial 1.3e-07; UniProt Q13257 MAD2L1. Open conformation of Mad2
- Mad1:C-Mad2:O-Mad2*: symbol Mad1_CMad2_OMad2; initial 0; GO:0043234; UniProt Q13257 MAD2L1; UniProt Q9Y6D9 MAD1L1
- Cdc20: initial 2.2e-07; UniProt Q12834 CDC20
- Cdc20:C-Mad2: symbol Cdc20_CMad2; initial 0; UniProt Q13257 MAD2L1; UniProt Q12834 CDC20
- Bub3:BubR1: symbol Bub3_BubR1; initial 1.27e-07; UniProt Q60566; UniProt O43684 BUB3
- MCC: initial 0; UniProt Q12834 CDC20; UniProt Q13257 MAD2L1; UniProt Q60566; UniProt O43684 BUB3; GO:0033597
- Bub3:BubR1:Cdc20: symbol Bub3_BubR1_Cdc20; initial 0; UniProt Q12834 CDC20; UniProt Q60566; UniProt O43684 BUB3
- APC: initial 9e-08; GO:0005680; UniProt Q8NHZ8 CDC26; UniProt Q9BS18 ANAPC13; UniProt Q9NYG5 ANAPC11; UniProt Q9UM13 ANAPC10; UniProt Q9UJX2 CDC23; UniProt Q9UJX3 ANAPC7; UniProt Q13042 CDC16
- MCC:APC: symbol MCC_APC; initial 0; UniProt Q12834 CDC20; UniProt Q13257 MAD2L1; UniProt Q60566; UniProt O43684 BUB3; UniProt Q8NHZ8 CDC26; UniProt Q9BS18 ANAPC13; UniProt Q9NYG5 ANAPC11; UniProt Q9UM13 ANAPC10
- APC:Cdc20: symbol APC_Cdc20; initial 0; UniProt Q12834 CDC20; UniProt Q8NHZ8 CDC26; UniProt Q9BS18 ANAPC13; UniProt Q9NYG5 ANAPC11; UniProt Q9UM13 ANAPC10; UniProt Q9UJX2 CDC23; UniProt Q9UJX3 ANAPC7; UniProt Q13042 CDC16

Reactions
1. R1: Mad1:C-Mad2 + O-Mad2 <=> Mad1:C-Mad2:O-Mad2*
   rate = Cytoplasm * (u * k1f * Mad1_CMad2 * OMad2 - k1r * Mad1_CMad2_OMad2)
   GO:0032092, GO:0043241, GO:0006461
2. R2: Mad1:C-Mad2:O-Mad2* + Cdc20 => Mad1:C-Mad2 + Cdc20:C-Mad2
   rate = u * k2f * Mad1_CMad2_OMad2 * Cdc20 * Cytoplasm
   GO:0032092, GO:0006461
3. R3: Cdc20:C-Mad2 => Cdc20 + O-Mad2
   rate = k3f * Cdc20_CMad2 * Cytoplasm
   GO:0043241
4. R4: Cdc20:C-Mad2 + Bub3:BubR1 <=> MCC
   rate = Cytoplasm * (u * k4f * Cdc20_CMad2 * Bub3_BubR1 - k4r * MCC)
   Reactome REACT_36.2, GO:0043241, GO:0006461
5. R5: Bub3:BubR1 + Cdc20 <=> Bub3:BubR1:Cdc20
   rate = Cytoplasm * (u * k5f * Bub3_BubR1 * Cdc20 - k5r * Bub3_BubR1_Cdc20)
   GO:0043241, GO:0006461
6. R6: O-Mad2 + Cdc20 => Cdc20:C-Mad2
   rate = kf6 * OMad2 * Cdc20 * Cytoplasm
   GO:0006461
7. R7: MCC + APC => MCC:APC
   rate = u * k7f * MCC * APC * Cytoplasm
   GO:0043623, GO:0051436
8. R7b: MCC:APC => O-Mad2 + Bub3:BubR1 + APC:Cdc20
   rate = u_prime * k7bf * MCC_APC * Cytoplasm
   GO:0043624, GO:0007092
9. R8: APC + Cdc20 <=> APC:Cdc20
   rate = Cytoplasm * (k8f * APC * Cdc20 - k8r * APC_Cdc20)
   GO:0043623, GO:0007092

Parameters
k3f = 0.01 per second; kf6 = 1000 liter per mole per second; k5f = 10000 liter per mole per second; k5r = 0.2 per second; k2f = 1e+08 liter per mole per second; k1f = 200000 liter per mole per second; k1r = 0.2 per second; k4f = 1e+07 liter per mole per second; k4r = 0.02 per second; k7f = 1e+08 liter per mole per second; k7bf = 0.08 per second; k8f = 5e+06 liter per mole per second
k8r = 0.08 per second; u = 1; u_prime = 0; const_val_0 = 0; const_val_1 = 1

Events
- Microtubule attachment: when time > 2000, set u = const_val_0, u_prime = const_val_1